monepantel
Mus musculus, Comparative Toxicogenomics Database, MeSH C533978

Interactions in context:
- ABCG2 protein mutant form results in decreased metabolism of monepantel (PMID 38906501)
- [ABCG2 protein mutant form results in decreased metabolism of monepantel] which results in decreased abundance of monepantel sulfone (PMID 38906501)
